MNXR164076: 1,4-alpha-glucan branching enzyme

Reaction: a (1->4)-alpha-D-glucan (MNXM733514) = a GlgE-glycogen (MNXM743899)
Not balanced or not checked.
EC numbers: 2.4.1.18 (1,4-alpha-glucan branching enzyme)

The same reaction in each source database:
- MetaCyc RXN-18777: a (1->4)-alpha-D-glucan => a GlgE-glycogen
